Genome-editing approaches and applications: a brief review on CRISPR technology and its role in cancer
Genome-editing approaches and applications: a brief review on CRISPR technology and its role in cancer. Narmadhaa Siva, et al. 3 Biotech. 2021 Mar;11(3):146. PMC7910401, F3

Simplified mechanism of the CRISPR technology (modified from “Delivery Strategies of the CRISPR–Cas9 Gene-Editing System for Therapeutic Applications” (Liu et al. ). a Single guide RNA (sgRNA structure) consists of CRISPR-RNA (crRNA) and trans-activating CRISPR-RNA (tracrRNA). The crRNA and tracrRNA forms a complex and acts as a guide RNA for the Cas9 enzyme. b Cas9 is a dual RNA-guided DNA endonuclease enzyme in Streptococcus pyrogenes. There are two nuclease domains, RuvC (which cleaves the non-target DNA strand) and HNH nuclease domain (that cleaves the target strand of DNA). Target DNA must contain a PAM-motif which is recognized by PAM-interacting domain (PI) of Cas9. Cas9 also have a recognition lobe (REC). Both REC and Nuclease lobe folds to give a positive charge that can accommodate the negative charged sgRNA:target DNA heteroduplex. c CRISPR/Cas9 induces double-stranded breaks which can be repaired either by the non-homologous end-joining DNA repair pathway (NHEJ) or the homology-directed repair (HDR) pathway. In NHEJ process, the two broken ends of DNA are ligated without a template donor which causes insertion and deletion (indel) mutations. This repair process is error-prone and can result in frameshift or loss-of-function and finally gene disruption. In case of HDR, it requires almost identical DNA template to repair the breaks that result in to precise insertion or edition ultimately leading to full correction of the DNA cleavage. d RNA targeting by CRISPR–FnCas9. Cas9 from Francisella novicida (Fn) can target and degrade mRNA. FnCas9 forms a complex with its tracrRNA and a novel and small CRISPR/Cas-associated RNA (termed a scaRNA) instead of the crRNA. The exact mechanism is not very clear yet
